NEK10 (Homo sapiens): relations recorded in HumanCyc
The pairs below are inferred automatically from reactions and complexes. Any citations are for those, not for the pair itself.

NEK10 catalyses a step that follows the step catalysed by OGA [PMID 11788610].